LPS lipid A biosynthesis in Geobacter sulfurreducens (strain ATCC 51573 / DSM 12127 / PCA)

Class: Bacterial outer membrane biogenesis

Member: Bifunctional protein GlmU, gene glmU (GSU0271), UniProt Q74GH5, EC 2.7.7.23, 2.3.1.157
  alpha-D-glucosamine 1-phosphate + acetyl-CoA = N-acetyl-alpha-D-glucosamine 1-phosphate + CoA + H(+) [RHEA:13725]
  N-acetyl-alpha-D-glucosamine 1-phosphate + UTP + H(+) = UDP-N-acetyl-alpha-D-glucosamine + diphosphate [RHEA:13509]
  Cofactors: Mg(2+)
  Location: Cytoplasm
  Function: Catalyzes the last two sequential reactions in the de novo biosynthetic pathway for UDP-N-acetylglucosamine (UDP-GlcNAc). The C-terminal domain catalyzes the transfer of acetyl group from acetyl coenzyme A to glucosamine-1-phosphate (GlcN-1-P) to produce N-acetylglucosamine-1-phosphate (GlcNAc-1-P), which is converted into UDP-GlcNAc by the transfer of uridine 5-monophosphate (from uridine 5-triphosphate), a reaction catalyzed by the N-terminal domain.
  Evidence for the pathway: by sequence model
Member: Lipid-A-disaccharide synthase, gene lpxB (GSU2261), UniProt Q74AT9, EC 2.4.1.182
  a lipid X + a UDP-2-N,3-O-bis[(3R)-3-hydroxyacyl]-alpha-D-glucosamine = a lipid A disaccharide + UDP + H(+) [RHEA:67828]
  Evidence for the pathway: by sequence model
Member: UDP-3-O-acylglucosamine N-acyltransferase, gene lpxD (GSU2266), UniProt Q74AT5, EC 2.3.1.191
  a UDP-3-O-[(3R)-3-hydroxyacyl]-alpha-D-glucosamine + a (3R)-hydroxyacyl-[ACP] = a UDP-2-N,3-O-bis[(3R)-3-hydroxyacyl]-alpha-D-glucosamine + holo-[ACP] + H(+) [RHEA:53836]
  Function: Catalyzes the N-acylation of UDP-3-O-acylglucosamine using 3-hydroxyacyl-ACP as the acyl donor. Is involved in the biosynthesis of lipid A, a phosphorylated glycolipid that anchors the lipopolysaccharide to the outer membrane of the cell.
  Evidence for the pathway: by sequence model
